Curated chemical-gene interactions, Comparative Toxicogenomics Database
Organism: Rattus norvegicus

The compound results in increased expression of protein:
- Gclc, Gclm, Hmox1 (PMID 22864849)
- Bid, Tnf (PMID 24144774)
- Ltf (PMID 24487097)

The compound results in decreased expression of mRNA:
- Cyp11a1, Hsd17b7, Nfe2, Nsdhl, Tm7sf2 (PMID 31201582)

The compound results in increased expression of mRNA:
- Gclc, Gclm, Hmox1 (PMID 22864849)
- Cdkn1a (PMID 31201582)

The compound results in increased activity of protein:
- Casp3, Casp8 (PMID 24144774)
- Mapk1 (PMID 22864849)

The compound results in decreased expression of protein:
- Bax, Bcl2l1 (PMID 24144774)

The compound binds to protein:
- Afp (PMID 23013281)

The compound results in decreased activity of protein:
- Ces1e (PMID 37353134)

The compound results in increased phosphorylation of protein:
- Esr1 (PMID 17323972)

Interactions in context:
- the compound inhibits the reaction [Cadmium Chloride results in increased expression of A2M protein] (PMID 15618353)
- the compound inhibits the reaction [Rotenone results in increased activity of ACHE protein] (PMID 28389404)
- the compound inhibits the reaction [alpha-Chlorohydrin results in increased expression of APAF1 mRNA] (PMID 30107153)
- the compound inhibits the reaction [alpha-Chlorohydrin results in decreased expression of ATP6 mRNA] (PMID 30107153)
- the compound inhibits the reaction [alpha-Chlorohydrin results in decreased expression of ATP6 protein] (PMID 30107153)
- the compound inhibits the reaction [alpha-Chlorohydrin results in decreased expression of ATP8 mRNA] (PMID 30107153)
- the compound inhibits the reaction [alpha-Chlorohydrin results in decreased expression of ATP8 protein] (PMID 30107153)
- (2-isopropyl-5-methylcyclohexyl) diphenylphosphine oxide inhibits the reaction [the compound inhibits the reaction [Oxygen deficiency results in decreased expression of BAX protein]] (PMID 31930969)
- [the compound co-treated with Oxygen deficiency] results in increased expression of BAX protein (PMID 31930969)
- the compound inhibits the reaction [alpha-Chlorohydrin results in increased expression of BAX mRNA] (PMID 30107153)
- the compound inhibits the reaction [alpha-Chlorohydrin results in increased expression of BAX protein] (PMID 30107153)
- the compound inhibits the reaction [[Arsenic Trioxide results in increased abundance of Arsenic] which results in increased expression of BAX protein] (PMID 37730986)
- the compound inhibits the reaction [Isoproterenol results in increased expression of BAX protein] (PMID 30152906)
- the compound inhibits the reaction [Lipopolysaccharides results in increased expression of BAX protein] (PMID 25557508)
- the compound inhibits the reaction [Methylmercury Compounds results in increased expression of BAX protein] (PMID 35373622)
- the compound inhibits the reaction [Oxygen deficiency results in decreased expression of BAX protein] (PMID 31930969)
- HIF1A protein inhibits the reaction [the compound inhibits the reaction [Oxygen deficiency results in decreased expression of BAX protein]] (PMID 31930969)
- (2-isopropyl-5-methylcyclohexyl) diphenylphosphine oxide inhibits the reaction [the compound inhibits the reaction [Oxygen deficiency results in increased expression of BCL2 protein]] (PMID 31930969)
- the compound inhibits the reaction [alpha-Chlorohydrin results in decreased expression of BCL2 mRNA] (PMID 30107153)
- the compound inhibits the reaction [[Arsenic Trioxide results in increased abundance of Arsenic] which results in decreased expression of BCL2 protein] (PMID 37730986)
- the compound inhibits the reaction [Isoproterenol results in decreased expression of BCL2 protein] (PMID 30152906)
- the compound inhibits the reaction [Lipopolysaccharides results in decreased expression of BCL2 protein] (PMID 25557508)
- the compound inhibits the reaction [Methylmercury Compounds results in decreased expression of BCL2 protein] (PMID 35373622)
- the compound inhibits the reaction [Oxygen deficiency results in increased expression of BCL2 protein] (PMID 31930969)
- HIF1A protein inhibits the reaction [the compound inhibits the reaction [Oxygen deficiency results in increased expression of BCL2 protein]] (PMID 31930969)
- the compound inhibits the reaction [Isoproterenol results in decreased expression of BCL2L1 protein] (PMID 30152906)
- the compound inhibits the reaction [Rotenone results in decreased expression of BDNF mRNA] (PMID 28389404)
- (2-isopropyl-5-methylcyclohexyl) diphenylphosphine oxide inhibits the reaction [[the compound co-treated with Oxygen deficiency] results in increased expression of CASP3 protein modified form] (PMID 31930969)
- [the compound co-treated with Oxygen deficiency] results in increased expression of CASP3 protein modified form (PMID 31930969)
- the compound inhibits the reaction [alpha-Chlorohydrin results in increased cleavage of CASP3 protein] (PMID 30107153)
- the compound inhibits the reaction [alpha-Chlorohydrin results in increased expression of CASP3 mRNA] (PMID 30107153)
- the compound inhibits the reaction [Isoproterenol results in increased expression of CASP3 protein] (PMID 30152906)
- the compound inhibits the reaction [Lipopolysaccharides results in increased cleavage of CASP3 protein] (PMID 25557508)
- the compound inhibits the reaction [Methylmercury Compounds results in increased expression of CASP3 protein] (PMID 35373622)
- the compound promotes the reaction [hydroxygenkwanin results in increased activity of CASP3 protein] (PMID 24144774)
- HIF1A protein inhibits the reaction [[the compound co-treated with Oxygen deficiency] results in increased expression of CASP3 protein modified form] (PMID 31930969)
- hydroxygenkwanin promotes the reaction [the compound results in increased activity of CASP3 protein] (PMID 24144774)
- the compound inhibits the reaction [Isoproterenol results in increased expression of CASP8 protein] (PMID 30152906)
- the compound promotes the reaction [hydroxygenkwanin results in increased activity of CASP8 protein] (PMID 24144774)
- hydroxygenkwanin promotes the reaction [the compound results in increased activity of CASP8 protein] (PMID 24144774)
- (2-isopropyl-5-methylcyclohexyl) diphenylphosphine oxide inhibits the reaction [[the compound co-treated with Oxygen deficiency] results in increased expression of CASP9 protein modified form] (PMID 31930969)
- [the compound co-treated with Oxygen deficiency] results in increased expression of CASP9 protein modified form (PMID 31930969)
- the compound inhibits the reaction [alpha-Chlorohydrin results in increased expression of and results in increased cleavage of CASP9 protein] (PMID 30107153)
- the compound inhibits the reaction [alpha-Chlorohydrin results in increased expression of CASP9 mRNA] (PMID 30107153)
- the compound inhibits the reaction [Isoproterenol results in increased expression of CASP9 protein] (PMID 30152906)
- the compound inhibits the reaction [Lipopolysaccharides results in increased cleavage of CASP9 protein] (PMID 25557508)
- HIF1A protein inhibits the reaction [[the compound co-treated with Oxygen deficiency] results in increased expression of CASP9 protein modified form] (PMID 31930969)
- the compound inhibits the reaction [[Arsenic Trioxide results in increased abundance of Arsenic] which results in decreased activity of CAT protein] (PMID 37730986)
- the compound inhibits the reaction [[Arsenic Trioxide results in increased abundance of Arsenic] which results in increased activity of CAT protein] (PMID 37730986)
- the compound inhibits the reaction [Isoproterenol results in decreased activity of CAT protein] (PMID 30152906)
- the compound inhibits the reaction [Rotenone results in decreased activity of CAT protein] (PMID 28389404)
- the compound inhibits the reaction [Freund's Adjuvant results in increased phosphorylation of CHUK protein] (PMID 25935278)
- the compound inhibits the reaction [Lipopolysaccharides results in increased expression of CKM protein] (PMID 25557508)
- the compound inhibits the reaction [alpha-Chlorohydrin results in increased expression of COX17 mRNA] (PMID 30107153)
- the compound inhibits the reaction [alpha-Chlorohydrin results in increased expression of COX17 protein] (PMID 30107153)
- (2-isopropyl-5-methylcyclohexyl) diphenylphosphine oxide inhibits the reaction [[the compound co-treated with Oxygen deficiency] results in increased expression of CYCS protein] (PMID 31930969)
- [the compound co-treated with Oxygen deficiency] results in increased expression of CYCS protein (PMID 31930969)
- the compound inhibits the reaction [Isoproterenol results in increased expression of CYCS protein] (PMID 30152906)
- HIF1A protein inhibits the reaction [[the compound co-treated with Oxygen deficiency] results in increased expression of CYCS protein] (PMID 31930969)
- the compound inhibits the reaction [Rotenone results in decreased expression of DRD2 protein] (PMID 28389404)
- the compound inhibits the reaction [Isoproterenol results in increased expression of FAS protein] (PMID 30152906)
- [the compound results in increased expression of GCLC mRNA] which results in decreased susceptibility to tert-Butylhydroperoxide (PMID 22864849)
- [the compound results in increased expression of GCLM mRNA] which results in decreased susceptibility to tert-Butylhydroperoxide (PMID 22864849)
- the compound inhibits the reaction [Rotenone results in decreased expression of GDNF mRNA] (PMID 28389404)
- the compound inhibits the reaction [Rotenone results in decreased activity of GSR protein] (PMID 28389404)
- the compound inhibits the reaction [Oxygen deficiency results in increased expression of HIF1A protein] (PMID 31930969)
- HIF1A protein inhibits the reaction [the compound inhibits the reaction [Oxygen deficiency results in decreased expression of KCNA5 protein]] (PMID 31930969)
- [the compound results in increased expression of HMOX1 mRNA] which results in decreased susceptibility to tert-Butylhydroperoxide (PMID 22864849)
- the compound inhibits the reaction [[IL1B protein co-treated with IFNG protein] affects the localization of and results in increased activity of NFKB1 protein] (PMID 18090225)
- the compound inhibits the reaction [[IL1B protein co-treated with IFNG protein] affects the localization of and results in increased activity of RELA protein] (PMID 18090225)
- the compound inhibits the reaction [[IL1B protein co-treated with IFNG protein] results in decreased secretion of INS1 protein] (PMID 18090225)
- the compound inhibits the reaction [[IL1B protein co-treated with IFNG protein] results in increased abundance of Nitric Oxide] (PMID 18090225)
- the compound inhibits the reaction [[IL1B protein co-treated with IFNG protein] results in increased degradation of NFKBIA protein] (PMID 18090225)
- the compound inhibits the reaction [[IL1B protein co-treated with IFNG protein] results in increased expression of NOS2 mRNA] (PMID 18090225)
- the compound inhibits the reaction [[IL1B protein co-treated with IFNG protein] results in increased expression of NOS2 protein] (PMID 18090225)
- the compound inhibits the reaction [Freund's Adjuvant results in increased phosphorylation of IKBKB protein] (PMID 25935278)
- the compound inhibits the reaction [Lipopolysaccharides results in increased phosphorylation of IKBKB protein] (PMID 25557508)
- the compound inhibits the reaction [Freund's Adjuvant results in increased expression of IL1B protein] (PMID 25935278)
- the compound inhibits the reaction [Lipopolysaccharides results in increased expression of IL1B protein] (PMID 25557508)
- the compound inhibits the reaction [Methylmercury Compounds results in increased expression of IL1B protein] (PMID 35373622)
- the compound inhibits the reaction [Freund's Adjuvant results in increased expression of IL6 protein] (PMID 25935278)
- the compound inhibits the reaction [Isoproterenol results in increased expression of IL6 protein] (PMID 30152906)
- the compound inhibits the reaction [Lipopolysaccharides results in increased expression of IL6 protein] (PMID 25557508)
- the compound inhibits the reaction [Rotenone results in increased expression of IL6 mRNA] (PMID 28389404)
- (2-isopropyl-5-methylcyclohexyl) diphenylphosphine oxide inhibits the reaction [the compound inhibits the reaction [Oxygen deficiency results in decreased expression of KCNA5 protein]] (PMID 31930969)
- the compound inhibits the reaction [Oxygen deficiency results in decreased expression of KCNA5 protein] (PMID 31930969)
- the compound inhibits the reaction [Lipopolysaccharides results in increased phosphorylation of MAPK1 protein] (PMID 25557508)
- the compound inhibits the reaction [Lipopolysaccharides results in increased phosphorylation of MAPK3 protein] (PMID 25557508)
- the compound inhibits the reaction [Lipopolysaccharides results in increased phosphorylation of MAPK8 protein] (PMID 25557508)
- the compound inhibits the reaction [Methylmercury Compounds results in increased expression of MAPK8 protein] (PMID 35373622)
- the compound inhibits the reaction [Lipopolysaccharides results in increased phosphorylation of MAPK9 protein] (PMID 25557508)
- the compound inhibits the reaction [Methylmercury Compounds results in decreased expression of MPG protein] (PMID 35373622)
- the compound affects the localization of and results in increased activity of NFE2L2 protein (PMID 22864849)
- the compound inhibits the reaction [Rotenone results in increased expression of NFKB1 mRNA] (PMID 28389404)
- the compound inhibits the reaction [Lipopolysaccharides results in increased expression of NFKB2 protein] (PMID 25557508)
- the compound inhibits the reaction [Freund's Adjuvant results in increased phosphorylation of NFKBIA protein] (PMID 25935278)
- the compound inhibits the reaction [Lipopolysaccharides results in increased phosphorylation of and results in decreased expression of NFKBIA protein] (PMID 25557508)
- the compound inhibits the reaction [Isoproterenol results in increased expression of NOS2 protein] (PMID 30152906)
- the compound inhibits the reaction [Rotenone results in increased expression of NOS2 mRNA] (PMID 28389404)
- the compound inhibits the reaction [Freund's Adjuvant results in increased expression of P2RX7 protein] (PMID 25935278)
- the compound inhibits the reaction [Isoproterenol results in increased expression of PTGS2 protein] (PMID 30152906)
- the compound inhibits the reaction [[Arsenic Trioxide results in increased abundance of Arsenic] which results in increased expression of RELA protein] (PMID 37730986)
- the compound inhibits the reaction [Freund's Adjuvant results in increased phosphorylation of RELA protein] (PMID 25935278)
- the compound inhibits the reaction [Lipopolysaccharides results in increased expression of S1PR1 protein] (PMID 25557508)
- the compound inhibits the reaction [Lipopolysaccharides results in increased expression of S1PR2 protein] (PMID 25557508)
- the compound inhibits the reaction [Lipopolysaccharides results in increased expression of S1PR3 protein] (PMID 25557508)
- the compound inhibits the reaction [alpha-Chlorohydrin results in decreased expression of SDHA mRNA] (PMID 30107153)
- [the compound results in decreased activity of SLC16A1 protein] which results in decreased uptake of Sodium Oxybate (PMID 17108059)
- the compound inhibits the reaction [Rotenone results in increased expression of SNCA protein] (PMID 28389404)
- the compound inhibits the reaction [Lipopolysaccharides results in increased expression of SPHK1 protein] (PMID 25557508)
- the compound inhibits the reaction [Rotenone results in decreased expression of TH protein] (PMID 28389404)
- the compound inhibits the reaction [Freund's Adjuvant results in increased expression of TNF protein] (PMID 25935278)
- the compound inhibits the reaction [Isoproterenol results in increased expression of TNF protein] (PMID 30152906)
- the compound inhibits the reaction [Lipopolysaccharides results in increased expression of TNF protein] (PMID 25557508)
- the compound inhibits the reaction [Methylmercury Compounds results in increased expression of TNF protein] (PMID 35373622)
- the compound inhibits the reaction [Rotenone results in increased expression of TNF mRNA] (PMID 28389404)
- the compound promotes the reaction [hydroxygenkwanin results in increased expression of TNF protein] (PMID 24144774)
- hydroxygenkwanin promotes the reaction [the compound results in increased expression of TNF protein] (PMID 24144774)
- UGT2B15 protein results in increased metabolism of the compound (PMID 7574722)
- the compound inhibits the reaction [alpha-Chlorohydrin results in decreased expression of UQCRQ mRNA] (PMID 30107153)

Effects on cell and tissue processes:
- the compound inhibits the reaction [alpha-Chlorohydrin affects adult feeding behavior] (PMID 30107153)
- the compound results in decreased angiogenesis, in Aorta (PMID 35513012)
- (2-isopropyl-5-methylcyclohexyl) diphenylphosphine oxide inhibits the reaction [[the compound co-treated with Oxygen deficiency] results in increased apoptotic nuclear changes], in Pulmonary Artery, Myocytes, Smooth Muscle (PMID 31930969)
- [the compound co-treated with Oxygen deficiency] results in increased apoptotic nuclear changes, in Pulmonary Artery, Myocytes, Smooth Muscle (PMID 31930969)
- HIF1A protein inhibits the reaction [[the compound co-treated with Oxygen deficiency] results in increased apoptotic nuclear changes], in Pulmonary Artery, Myocytes, Smooth Muscle (PMID 31930969)
- the compound results in increased associative learning, in Nervous System (PMID 24284476)
- the compound inhibits the reaction [[[Arsenic Trioxide results in increased abundance of Arsenic] which results in decreased catalase activity] which results in decreased activity of CAT protein], in PC12 Cells (PMID 37730986)
- the compound inhibits the reaction [Rotenone results in increased cell death], in Substantia Nigra, Neurons (PMID 28389404)
- the compound promotes the reaction [hydroxygenkwanin results in decreased cell population proliferation], in Brain, Neuroglia, Cell Line, Tumor (PMID 24144774)
- the compound results in decreased cell population proliferation, in Brain, Neuroglia, Cell Line, Tumor (PMID 24144774)
- the compound inhibits the reaction [Isoproterenol results in decreased cell redox homeostasis], in Myoblasts, Cardiac, Cell Line (PMID 30152906)
- the compound inhibits the reaction [[Arsenic Trioxide results in increased abundance of Arsenic] which results in decreased cellular metabolic process], in PC12 Cells (PMID 37730986)
- the compound results in decreased cellular metabolic process, in PC12 Cells (PMID 31412289)
- the compound inhibits the reaction [Methylmercury Compounds affects cognition] (PMID 35373622)
- the compound inhibits the reaction [alpha-Chlorohydrin affects creatinine metabolic process], in Serum (PMID 30107153)
- the compound inhibits the reaction [[Methylmercury Compounds results in increased detection of oxidative stress] which results in decreased superoxide dismutase activity], in Brain (PMID 35373622)
- the compound inhibits the reaction [[Methylmercury Compounds results in increased detection of oxidative stress] which results in increased abundance of Malondialdehyde], in Brain (PMID 35373622)
- the compound inhibits the reaction [[Methylmercury Compounds results in increased detection of oxidative stress] which results in increased abundance of Nitrites], in Brain (PMID 35373622)
- the compound inhibits the reaction [[Methylmercury Compounds results in increased detection of oxidative stress] which results in increased lactate dehydrogenase activity], in Brain (PMID 35373622)
- the compound affects glucose import, in Mesangial Cells, Cell Line (PMID 35151640)
- [the compound affects glucose import] which results in decreased import of Glucose, in Mesangial Cells, Cell Line (PMID 35151640)
- the compound inhibits the reaction [Rotenone results in decreased glutathione biosynthetic process], in Substantia Nigra (PMID 28389404)
- the compound results in increased glutathione derivative biosynthetic process, in Heart (PMID 10647909)
- the compound affects glutathione metabolic process, in Leydig Cells, Cell Line, Tumor (PMID 31201582)
- [the compound affects glutathione metabolic process] which results in decreased abundance of Glutathione, in Leydig Cells, Cell Line, Tumor (PMID 31201582)
- the compound inhibits the reaction [[[Arsenic Trioxide results in increased abundance of Arsenic] which affects glutathione metabolic process] which results in decreased abundance of Glutathione], in PC12 Cells (PMID 37730986)
- the compound inhibits the reaction [Isoproterenol results in increased glutathione metabolic process], in Myoblasts, Cardiac, Cell Line (PMID 30152906)
- the compound inhibits the reaction [[Isoproterenol results in increased glutathione metabolic process] which results in decreased abundance of Glutathione], in Myoblasts, Cardiac, Cell Line (PMID 30152906)
- the compound inhibits the reaction [Rotenone results in decreased glutathione peroxidase activity], in Corpus Striatum (PMID 28389404)
- the compound inhibits the reaction [Rotenone results in decreased glutathione transferase activity], in Corpus Striatum (PMID 28389404)
- the compound results in increased intrinsic apoptotic signaling pathway, in Pulmonary Artery, Myocytes, Smooth Muscle (PMID 31930969)
- the compound inhibits the reaction [Methylmercury Compounds results in increased lactate dehydrogenase activity], in Brain (PMID 35373622)
- the compound inhibits the reaction [Freund's Adjuvant results in increased leukocyte chemotaxis involved in inflammatory response], in Hindlimb, Joints (PMID 25935278)
- the compound inhibits the reaction [Rotenone results in increased lipid catabolic process], in Substantia Nigra (PMID 28389404)
- the compound inhibits the reaction [[[Arsenic Trioxide results in increased abundance of Arsenic] which results in increased lipid oxidation] which results in increased abundance of Malondialdehyde], in PC12 Cells (PMID 37730986)
- the compound inhibits the reaction [Isoproterenol results in increased lipid oxidation], in Myoblasts, Cardiac, Cell Line (PMID 30152906)
- the compound inhibits the reaction [[Isoproterenol results in increased lipid oxidation] which results in increased abundance of Lipid Peroxides], in Myoblasts, Cardiac, Cell Line (PMID 30152906)
- the compound inhibits the reaction [[Isoproterenol results in increased lipid oxidation] which results in increased abundance of Thiobarbituric Acid Reactive Substances], in Myoblasts, Cardiac, Cell Line (PMID 30152906)
- the compound inhibits the reaction [Methylmercury Compounds results in decreased locomotion involved in locomotory behavior] (PMID 35373622)
- the compound inhibits the reaction [Methylmercury Compounds affects myelin maintenance], in Brain (PMID 35373622)
- the compound inhibits the reaction [Rotenone results in decreased NADH dehydrogenase (ubiquinone) activity], in Substantia Nigra, Mitochondria (PMID 28389404)
- the compound inhibits the reaction [Isoproterenol results in increased negative regulation of cell population proliferation], in Myoblasts, Cardiac, Cell Line (PMID 30152906)
- the compound inhibits the reaction [Isoproterenol results in increased negative regulation of glutathione peroxidase activity], in Myoblasts, Cardiac, Cell Line (PMID 30152906)
- the compound inhibits the reaction [Oxygen deficiency results in increased negative regulation of multicellular organism growth], in Body Regions (PMID 31930969)
- the compound inhibits the reaction [Isoproterenol results in increased negative regulation of superoxide dismutase activity], in Myoblasts, Cardiac, Cell Line (PMID 30152906)
- the compound inhibits the reaction [Methylmercury Compounds results in decreased neuromuscular process] (PMID 35373622)
- the compound inhibits the reaction [[Methylmercury Compounds affects neurotransmitter metabolic process] which results in decreased abundance of Acetylcholine], in Brain (PMID 35373622)
- the compound inhibits the reaction [[Methylmercury Compounds affects neurotransmitter metabolic process] which results in decreased abundance of gamma-Aminobutyric Acid], in Brain (PMID 35373622)
- the compound inhibits the reaction [[Methylmercury Compounds affects neurotransmitter metabolic process] which results in decreased abundance of Serotonin], in Brain (PMID 35373622)
- the compound inhibits the reaction [[Methylmercury Compounds affects neurotransmitter metabolic process] which results in increased abundance of Glutamic Acid], in Brain (PMID 35373622)
- the compound inhibits the reaction [Rotenone results in increased nitric oxide biosynthetic process], in Corpus Striatum (PMID 28389404)
- the compound inhibits the reaction [[[Arsenic Trioxide results in increased abundance of Arsenic] which affects nitric oxide metabolic process] which results in increased abundance of Nitric Oxide], in PC12 Cells (PMID 37730986)
- the compound inhibits the reaction [Isoproterenol results in increased positive regulation of apoptotic process], in Myoblasts, Cardiac, Cell Line (PMID 30152906)
- (2-isopropyl-5-methylcyclohexyl) diphenylphosphine oxide inhibits the reaction [the compound inhibits the reaction [Oxygen deficiency results in increased positive regulation of cell population proliferation]], in Pulmonary Artery, Myocytes, Smooth Muscle (PMID 31930969)
- the compound inhibits the reaction [Oxygen deficiency results in increased positive regulation of cell population proliferation], in Pulmonary Artery, Myocytes, Smooth Muscle (PMID 31930969)
- HIF1A protein inhibits the reaction [the compound inhibits the reaction [Oxygen deficiency results in increased positive regulation of cell population proliferation]], in Pulmonary Artery, Myocytes, Smooth Muscle (PMID 31930969)
- the compound inhibits the reaction [Lipopolysaccharides results in increased positive regulation of cytosolic calcium ion concentration], in Myocytes, Cardiac, Cell Line (PMID 25557508)
- the compound inhibits the reaction [Lipopolysaccharides results in increased positive regulation of ERK1 and ERK2 cascade], in Myocytes, Cardiac, Cell Line (PMID 25557508)
- [the compound co-treated with Oxygen deficiency] results in increased positive regulation of heart contraction, in Heart Ventricles (PMID 31930969)
- the compound inhibits the reaction [Isoproterenol results in increased positive regulation of I-kappaB kinase/NF-kappaB signaling], in Myoblasts, Cardiac, Cell Line (PMID 30152906)
- the compound inhibits the reaction [Lipopolysaccharides results in increased positive regulation of JNK cascade], in Myocytes, Cardiac, Cell Line (PMID 25557508)
- the compound inhibits the reaction [Isoproterenol results in decreased positive regulation of mitochondrial membrane potential], in Myoblasts, Cardiac, Cell Line (PMID 30152906)
- the compound inhibits the reaction [Oxygen deficiency results in increased positive regulation of mitochondrial membrane potential], in Pulmonary Artery, Myocytes, Smooth Muscle (PMID 31930969)
- HIF1A protein inhibits the reaction [the compound inhibits the reaction [Oxygen deficiency results in increased positive regulation of mitochondrial membrane potential]], in Pulmonary Artery, Myocytes, Smooth Muscle (PMID 31930969)
- the compound inhibits the reaction [Lipopolysaccharides results in increased positive regulation of p38MAPK cascade], in Myocytes, Cardiac, Cell Line (PMID 25557508)
- the compound inhibits the reaction [Isoproterenol results in increased positive regulation of reactive oxygen species biosynthetic process], in Myoblasts, Cardiac, Cell Line (PMID 30152906)
- the compound results in decreased proton-transporting ATPase activity, rotational mechanism, in Brain, Mitochondria (PMID 10882397)
- the compound inhibits the reaction [Rotenone affects psychomotor behavior], in Muscles (PMID 28389404)
- the compound inhibits the reaction [Rotenone results in decreased P-type calcium transporter activity], in Corpus Striatum (PMID 28389404)
- the compound inhibits the reaction [Rotenone results in decreased P-type sodium:potassium-exchanging transporter activity], in Corpus Striatum (PMID 28389404)
- the compound inhibits the reaction [[[Arsenic Trioxide results in increased abundance of Arsenic] which results in increased reactive oxygen species metabolic process] which results in increased abundance of Reactive Oxygen Species], in PC12 Cells, Intracellular Space (PMID 37730986)
- the compound inhibits the reaction [alpha-Chlorohydrin affects regulation of mitochondrial membrane potential], in Kidney (PMID 30107153)
- the compound inhibits the reaction [Lipopolysaccharides results in increased sphingosine-1-phosphate receptor signaling pathway], in Heart (PMID 25557508)
- the compound inhibits the reaction [Lipopolysaccharides results in increased sphingosine-1-phosphate receptor signaling pathway], in Myocytes, Cardiac, Cell Line (PMID 25557508)
- the compound inhibits the reaction [[Arsenic Trioxide results in increased abundance of Arsenic] which results in decreased superoxide dismutase activity], in PC12 Cells (PMID 37730986)
- the compound inhibits the reaction [Methylmercury Compounds results in decreased superoxide dismutase activity], in Brain (PMID 35373622)
- the compound inhibits the reaction [Rotenone results in decreased superoxide dismutase activity], in Corpus Striatum (PMID 28389404)
- the compound inhibits the reaction [alpha-Chlorohydrin affects urate metabolic process], in Serum (PMID 30107153)
- the compound results in increased uterine gland development, in Uterus (PMID 24487097)

Compound: Apigenin (MeSH D047310)
